CERS1 (Homo sapiens): relations recorded in HumanCyc
Pathway Commons derived these pairs by rule from the database's reactions. Any PMIDs belong to those reactions, and may not test the pair.

CERS1 catalyses a step that precedes the step catalysed by AACS [PMID 7061490, 9872981, 12623130, 16100120, 16793762, 18165233 and 10 more]; ABHD14B [PMID 9872981, 31478652]; ACAA1 [PMID 6766863, 9872981, 11330072]; ACAA2 [PMID 9872981, 18371312]; ACAT1 [PMID 5725512, 9872981, 17371050]; ACAT2 [PMID 9872981, 15733928]; ACLY [PMID 1371749, 9872981, 16100120, 16793762, 18165233, 20502986 and 14 more]; ACSBG1 [PMID 9872981, 10954726, 12975357, 16100120, 16371355, 16793762 and 9 more]; ACSBG2 [PMID 9872981, 10954726, 12975357, 16100120, 16371355, 16793762 and 9 more]; ACSF3 [PMID 9872981, 21846720]; ACSL1 [PMID 9872981, 10548543, 16100120, 16793762, 17379924, 17681178 and 9 more]; ACSL3 [PMID 9872981, 10548543, 11889465, 12525535, 16100120, 16793762 and 13 more]; ACSL6 [PMID 9872981, 10548543, 15655248, 16100120, 16793762, 17379924 and 10 more]; ACSM1 [PMID 9872981, 10434065, 11470804]; ACSM3 [PMID 9872981]; ACSM4 [PMID 9872981]; ACSM5 [PMID 9872981]; ACSM6 [PMID 9872981]; ACSS1 [PMID 9872981]; ACSS2 [PMID 9872981, 10843999, 16100120, 16793762, 18165233, 20502986 and 7 more]; ACSS3 [PMID 9872981]; ALDH1B1 [PMID 9872981]; ALDH3A1 [PMID 9872981]; ALDH3B1 [PMID 9872981]; ALDH3B2 [PMID 9872981].
CERS1 catalyses a step that precedes the step catalysed by ALDH6A1 [PMID 1527093, 9872981, 10947204]; BCKDHA [PMID 2365818, 3718468, 9621512, 9872981]; BCKDHB [PMID 2365818, 3718468, 9621512, 9872981]; CERK [PMID 9872981]; CPT1A [PMID 9691089, 9872981]; CPT1B [PMID 9344464, 9872981]; CPT1C [PMID 9872981]; CPT2 [PMID 1528846, 9872981]; DBT [PMID 2365818, 3718468, 9621512, 9872981]; DHTKD1 [PMID 9872981, 23141293]; DLD [PMID 2365818, 3718468, 9621512, 9872981]; HADHB [PMID 7639525, 9872981]; SCP2 [PMID 9872981, 10706581]; SLC27A2 [PMID 9872981, 10198260, 10479480, 10749848, 11980911, 16100120 and 12 more]; SLC27A4 [PMID 9872981, 15653672]; SLC27A5 [PMID 9872981, 10479480, 10749848, 11980911, 16100120, 16793762 and 9 more].